CDC42 signaling events
Signed pathway graph from NCI-PID. Organism: Homo sapiens.
Genes (41): APC, ARHGDIA, ARHGEF7, ATF2, BAIAP2, CBL, CDC42, CDC42BPA, CFL1, CTNNA1, DIAPH3, DLG1, ENAH, EPS8, GSK3B, HES5, HRAS, IQGAP1, IQGAP3, JUN, LIMK1, LIMK2, MAP2K4, MAP2K7, MAP3K1, MAP3K11, MAPK14, MAPK8, MAPK9, MTOR, PAK1, PAK4, PAX6, PLD1, RAC1, RASGRF1, RPS6KB1, TIAM1, TNK2, VAV2, WASL

CDC42/GTP activates or gives rise to (+) FRAP1; Par6/PKC zeta; WASL; PAK4; PI3K; LIMK2; DIAPH3; MAP3K11; alphaPIX (dimer); IQGAP3; VAV2; RPS6KB1; MRCK; PLD1
CDC42/GTP promotes (+) positive regulation of NF-kappaB transcription factor activity (process)
PLD1 activates or gives rise to (+) Phosphatidic acid
MRCK activates or gives rise to (+) myosin II complex
myosin II complex promotes (+) establishment of cell polarity (process)
VAV2 activates or gives rise to (+) PAK1
IQGAP3 promotes (+) neuron projection development (process)
alphaPIX (dimer) activates or gives rise to (+) PAK1
MAP3K11 activates or gives rise to (+) MEKK1
MEKK1 activates or gives rise to (+) MAP2K7; MAP2K4
MAP2K4 activates or gives rise to (+) MAPK8
MAPK8 activates or gives rise to (+) ATF2; JUN
JUN promotes (+) regulation of cell cycle (process)
DIAPH3 promotes (+) regulation of filopodium assembly (process)
LIMK2 activates or gives rise to (+) CFL1
PI3K promotes (+) cell motility (process)
PAK4 promotes (+) actin cytoskeleton organization (process)
Par6/PKC zeta activates or gives rise to (+) DLG1; GSK3B; Par6/PKC zeta
GSK3B activates or gives rise to (+) APC
APC/DLG1 is a complex of DLG1, APC
APC/DLG1 promotes (+) establishment of cell polarity (process)
IQGAP1 activates or gives rise to (+) Ca2+; CTNNA1; E-cadherin/beta catenin/IQGAP1
CDC42/GTP/IQGAP1 is a complex of IQGAP1, CDC42/GTP
CDC42/GTP/IQGAP1 inhibits (-) E-cadherin/beta catenin/IQGAP1
CDC42/GTP/IQGAP1 promotes (+) cell proliferation (process); actin cytoskeleton organization (process); cytokinesis (process)
E-cadherin/Ca2+/beta catenin/alpha catenin activates or gives rise to (+) Ca2+; CTNNA1; E-cadherin/beta catenin/IQGAP1
GTP activates or gives rise to (+) HRAS/GTP; GDP; PAK1
HRAS/GDP activates or gives rise to (+) GDP; HRAS/GTP
Phosphatidylcholine activates or gives rise to (+) Choline; Phosphatidic acid
Phosphatidic acid activates or gives rise to (+) FRAP1
RAC1/GDP is a complex of RHOGDI/RAC1/GDP
RAC1/GDP activates or gives rise to (+) GDP; PAK1
CDC42/GTP/IRSP53 is a complex of BAIAP2, CDC42/GTP
betaPIX/CDC42/GTP/CBL is a complex of CBL, ARHGEF7, CDC42/GTP
CDC42/GDP inhibits (-) RASGRF1
RASGRF1 activates or gives rise to (+) HRAS/GTP
CDC42/GTP/IRSP53/Mena is a complex of ENAH, CDC42/GTP/IRSP53
CDC42/GTP/IRSP53/Mena promotes (+) regulation of filopodium assembly (process)
CDC42/GTP/IRSP53/Eps8 is a complex of EPS8, CDC42/GTP/IRSP53
CDC42/GTP/IRSP53/Eps8 promotes (+) regulation of filopodium assembly (process)
ERK1-2 activates or gives rise to (+) ERK1-2-active
Exo70/SEPT2/IQGAP1 is a complex of CDC42/GTP/IQGAP1, IQGAP1, Exo70/SEPT2
Exo70/SEPT2/IQGAP1 promotes (+) exocytosis (process)
MKK3-MKK6 activates or gives rise to (+) MKK3-MKK6-active
PAK1 is released or formed from CDC42/GTP, PAK1 (dimer)
PAK1 activates or gives rise to (+) MKK3-MKK6-active; LIMK1
LIMK1 activates or gives rise to (+) CFL1
CFL1 suppresses (-) actin filament depolymerization (process)
ARHGDIA is released or formed from PAK1, RHOGDI/RAC1/GDP
MKK3-MKK6-active activates or gives rise to (+) MAPK14
PI-4-5-P2 activates or gives rise to (+) WASL
WASL activates or gives rise to (+) Arp2/3 complex
Arp2/3 complex promotes (+) actin cytoskeleton organization (process); retrograde vesicle-mediated transport, Golgi to ER (process)
CDC42/GTP/IRSP53/N-WASP is a complex of WASL, CDC42/GTP/IRSP53
CDC42/GTP/IRSP53/N-WASP promotes (+) regulation of filopodium assembly (process)
PKC epsilon/Par3/Par6/CDC42/GTP is a complex of PKC epsilon/Par3/Par6, CDC42/GTP
PKC epsilon/Par3/Par6/CDC42/GTP activates or gives rise to (+) PAK2-PAK4
PKC zeta/Par3/Par6/CDC42/GTP is a complex of PKC zeta/Par3/Par6, CDC42/GTP
PKC zeta/Par3/Par6/CDC42/GTP activates or gives rise to (+) TIAM1
PKC zeta/Par3/Par6/CDC42/GTP promotes (+) establishment of cell polarity (process)
Src-Yes activates or gives rise to (+) PAK2-PAK4
PAK2-PAK4 activates or gives rise to (+) RAF1-BRAF
RAF1-BRAF activates or gives rise to (+) ERK1-2-active
ERK1-2-active promotes (+) endothelial cell morphogenesis (process)
CDC42/GTP/ACK1 is a complex of TNK2, CDC42/GTP
CDC42/GTP/ACK1 activates or gives rise to (+) p130 Cas
p130 Cas promotes (+) cell migration (process)
cellular response to amino acid starvation activates or gives rise to (+) MAP2K7
MAP2K7 activates or gives rise to (+) MAPK9
MAPK9 activates or gives rise to (+) ATF2
response to retinoic acid activates or gives rise to (+) FRAP1
FRAP1 activates or gives rise to (+) RPS6KB1
FRAP1 activates transcription of (+) HES5; PAX6
RPS6KB1 promotes (+) RNA splicing (process)